Drug: Emapticap pegol (INN)
KEGG drug D12654

Properties
Formula: C393H501N153O286P40[C2H4O]2n
Type: RNA aptamer

Efficacy
Anti-inflammatory, Immunomodulator, CCL2 inhibitor

Targets
CCL2

Pathways of the targets
Cytokine-cytokine receptor interaction (hsa04060)
Chemokine signaling pathway (hsa04062)
AGE-RAGE signaling pathway in diabetic complications (hsa04933)

Classification
Target-based classification of drugs > Cytokines and receptors > Cytokines > Chemokines > CCL2

Comment
Treatment of diabetic nephropathy

Cross-references
CAS: 1390630-22-4
PubChem: 497621067
